# Connecting piece;Cytosol;Mid piece
Organism: Homo sapiens
Source: HPA subcellular, main location

Members (2):
1. CAPN2, DNAAF19